HIM1 (SGD:S000002725)
GO-CAM causal activity model. Organism: Saccharomyces cerevisiae S288C.

Annotated activities:
- HIM1 has no recorded molecular function [GO_REF:0000015]
- HIM1 acts in DNA repair [PMID 15885712]
Other statements:
- HIM1 has no recorded location [GO_REF:0000015]